Apoe, apolipoprotein E (Mus musculus)

Lipid-related gene in the LIPID MAPS Proteome Database (LMP002036). Gene ID 11816. UniProt P08226.

Synonyms: AI255918
Alternate names: apolipoprotein E; apo-E
Map Location: 7 A3 7 9.94 cM
Disruption Phenotype: APOE single knockout mice are atherosclerosis-prone. Animals with a double knockout of APOE and CD36, fed a Western diet for 12 weeks, exhibit much lower levels of CXCL1, CXCL2 and CCL5 mRNA expression in the descending aorta and a corresponding decrease in atherosclerotic lesion formation, compared to APOE single knockout mice. {ECO:0000269 PubMed:20037584}.
Function: Mediates the binding, internalization, and catabolism of lipoprotein particles. It can serve as a ligand for the LDL (apo B/E) receptor and for the specific apo-E receptor (chylomicron remnant) of hepatic tissues.
Ptm: Phosphorylation sites are present in the extracellular medium. {ECO:0000250}.
Similarity: Belongs to the apolipoprotein A1/A4/E family. {ECO:0000305}.
Subcellular Location: Secreted.
Tissue Specificity: Secreted in plasma.
KEGG pathways: Alzheimer's disease
Reactome pathways: Chylomicron-mediated lipid transport; HDL-mediated lipid transport
GO function: antioxidant activity (IEA); beta-amyloid binding (ISS); cholesterol transporter activity (IDA); heparin binding (IEA); hydroxyapatite binding (IEA); lipoprotein particle binding (IDA); metal chelating activity (IEA); phosphatidylcholine-sterol O-acyltransferase activator activity (IMP); phospholipid binding (IEA)
GO process: aging (IEA); artery morphogenesis (IGI); cardiovascular system development (IMP); cellular calcium ion homeostasis (IDA); cellular response to cholesterol (IEA); cellular response to growth factor stimulus (IEA); cellular response to interleukin-1 (IEA); cGMP-mediated signaling (IEA); cholesterol catabolic process (IMP); cholesterol efflux (IDA); cholesterol homeostasis (IMP); cholesterol metabolic process (IMP); chylomicron remnant clearance (IEA); fatty acid homeostasis (IEA); G-protein coupled receptor signaling pathway (IEA); high-density lipoprotein particle assembly (IEA); high-density lipoprotein particle clearance (IEA); high-density lipoprotein particle remodeling (IEA); lipid homeostasis (IMP); lipid metabolic process (IGI); lipoprotein biosynthetic process (IGI); lipoprotein catabolic process (IMP); lipoprotein metabolic process (IMP); long-chain fatty acid transport (IEA); low-density lipoprotein particle remodeling (IMP); maintenance of location in cell (IMP); negative regulation of beta-amyloid formation (IEA); negative regulation of blood vessel endothelial cell migration (IEA); negative regulation of cholesterol biosynthetic process (IEA); negative regulation of cholesterol efflux (IEA); negative regulation of dendritic spine development (IEA); negative regulation of dendritic spine maintenance (IEA); negative regulation of endothelial cell proliferation (IEA); negative regulation of inflammatory response (IGI); negative regulation of lipid transport across blood brain barrier (IEA); negative regulation of MAP kinase activity (IEA); negative regulation of neuron apoptotic process (IEA); negative regulation of phospholipid efflux (IEA); negative regulation of platelet activation (IEA); negative regulation of postsynaptic membrane organization (IEA); negative regulation of presynaptic membrane organization (IEA); nitric oxide mediated signal transduction (IEA); oligodendrocyte differentiation (IEA); phospholipid efflux (IEA); positive regulation of axon extension (IEA); positive regulation of beta-amyloid formation (IEA); positive regulation of cGMP biosynthetic process (IEA); positive regulation of cholesterol efflux (IEA); positive regulation of cholesterol esterification (IMP); positive regulation of dendritic spine development (IEA); positive regulation of dendritic spine maintenance (IEA); positive regulation of lipid biosynthetic process (IEA); positive regulation of lipid transport across blood brain barrier (IEA); positive regulation of low-density lipoprotein particle receptor catabolic process (IEA); positive regulation of membrane protein ectodomain proteolysis (IEA); positive regulation of neurofibrillary tangle assembly (IEA); positive regulation of neuron death (IEA); positive regulation of nitric-oxide synthase activity (IEA); positive regulation of phospholipid efflux (IEA); positive regulation of postsynaptic membrane organization (IEA); positive regulation of presynaptic membrane organization (IEA); receptor-mediated endocytosis (IEA); regulation of beta-amyloid clearance (IEA); regulation of Cdc42 protein signal transduction (IEA); regulation of gene expression (IMP); regulation of tau-protein kinase activity (IEA); response to dietary excess (IMP); response to ethanol (IEA); response to insulin (IEA); response to oxidative stress (IMP); response to retinoic acid (IEA); reverse cholesterol transport (IEA); triglyceride metabolic process (IEA); vasodilation (IMP); very-low-density lipoprotein particle clearance (IEA); very-low-density lipoprotein particle remodeling (IMP)
GO component: blood microparticle (IEA); chylomicron (IEA); cytosol (TAS); dendrite (IEA); extracellular region (TAS); extracellular space (IDA); extracellular vesicular exosome (IEA); extrinsic component of external side of plasma membrane (IEA); Golgi apparatus (IEA); high-density lipoprotein particle (IEA); intermediate-density lipoprotein particle (IEA); late endosome (IEA); low-density lipoprotein particle (IDA); neuronal cell body (IEA); nucleus (IEA); very-low-density lipoprotein particle (IEA)
Domains: Apolipoprotein A/E